Data analysis framework for biomedical big data: Application on mesoderm differentiation of human pluripotent stem cells
A data analysis framework for biomedical big data: Application on mesoderm differentiation of human pluripotent stem cells. Benjamin Ulfenborg, et al. PLoS One. 2017;12(6):e0179613. PMC5487013, F8

Genes in the WNT signaling pathway are represented by green circles and predicted transcription factors by blue octagons. When analyzed together with global transcriptome data, this network can shed light on the regulatory mechanisms behind pathway perturbation. Red edges indicate that genes activate the WNT pathway, while blue edges denote inhibitory genes.

Text mining of the figure suggests these Homo sapiens genes: LEF1, ETS1, DKK1, CAMK2D, MYC, WNT3, CER1, CXXC4, GPC4, WNT11, TFAP2A, WNT5A, FZD4, FZD5, ETV4, WIF1, SFRP2, SOX17, DKK4, NR5A2, GATA3, NFATC2, SNAI2
